Proposed molecular mechanism of EP that protects the kidney against renal IR injury
Ethyl Pyruvate Directly Attenuates Active Secretion of HMGB1 in Proximal Tubular Cells via Induction of Heme Oxygenase-1. Min Suk Seo, et al. J Clin Med. 2019 May;8(5):629. PMC6572201, F9

A proposed molecular mechanism of EP that protects the kidney against renal IR injury. EP inhibits the active secretion of HMGB1 from proximal tubular cells during IR injury through HO-1 induction. HO-1 is a cytoprotective enzyme that reduces plasma HMGB-1 followed by tubular inflammation and cell death. EP activates PI3K/Akt and Nrf2 pathway to induce HO-1 expression; LY294002, Nrf2 or HO-1 siRNA, and ZnPP were used to block each signaling molecule/pathway as indicated, to study the mechanism of EP in this study.

Text mining of the figure suggests these Homo sapiens genes: PIK3CA, HMOX1, AKT2, PIK3CB, PIK3CD, PIK3R5, PIK3R4, PIK3R3, HMGB1, AKT1, PIK3CG, PIK3R6, AKT3
